# PaaR regulon

Organism: Streptomyces avermitilis MA-4680
Source: RegPrecise 3
Regulator type: Transcription factor
Regulation mode: repressor
Size: 12 genes in 5 operons
Method: comparative genomics reconstruction; positions are relative to the first gene's start codon

Regulated operons:
- paaH-paaR. Site: AGTAACCGAACGATCGGTCGGG at -74 (score 6). Genes: paaH (SAV_4359): 3-hydroxybutyryl-CoA dehydrogenase (EC 1.1.1.157); paaR (SAV_4360): Transcriptional regulator of phenylacetic acid degradation, TetR family.
- paaK. Site: GGCTACCGAATGATCGGTCGCC at -56 (score 4.7). Genes: paaK (SAV_1257): Phenylacetate-coenzyme A ligase (EC 6.2.1.30).
- paaA-paaB-paaC-paaD-paaE. Site: GCGAACCGAACGATCGGTCGGT at -52 (score 5.9). Genes: paaA (SAV_4354): Phenylacetate-CoA oxygenase, PaaA subunit; paaB (SAV_4353): Phenylacetate-CoA oxygenase, PaaB subunit; paaC (SAV_4352): Phenylacetate-CoA oxygenase, PaaC subunit; paaD (SAV_4351): Phenylacetate-CoA oxygenase, PaaD subunit; paaE (SAV_4350): Probable phenylacetic acid degradation NADH oxidoreductase paaE (EC 1.-.-.-).
- bkdA-bkdB-bkdC. Site: GACGACCGAACAATCGGTAGGT at -77 (score 5.5). Genes: bkdA (SAV_4362): Branched-chain alpha-keto acid dehydrogenase, E1 component, alpha subunit (EC 1.2.4.4); bkdB (SAV_4363): Branched-chain alpha-keto acid dehydrogenase, E1 component, beta subunit (EC 1.2.4.4); bkdC (SAV_4364): Dihydrolipoamide acyltransferase component of branched-chain alpha-keto acid dehydrogenase complex (EC 2.3.1.168).
- paaZ. Site: CCCGACCGATCGTTCGGTTACT at -96 (score 5.2). Genes: paaZ (SAV_4358): Aldehyde dehydrogenase (EC 1.2.1.3), PaaZ.

Biological process: Phenylacetic acid degradation
Effector: Phenylacetyl-CoA
Regulator family: TetR
Regulator locus tag: SAV_4360
Regulog: PaaR - Actinobacteria
